A compound

Properties:
  Formula: C20H32
  Exact mass: 272.2504
  Mol weight: 272.47

Reactions:
  Geranylgeranyl diphosphate <=> this compound + Diphosphate (R13230, EC 4.2.3.215)

This compound is delta-Araneosene.
KEGG compound C22839
Also called: (3aR,5E,9E)-3a,6,10-Trimethyl-1-(propan-2-yl)-2,3,3a,4,7,8,11,12-octahydrocyclopenta[11]annulene

Cross-references:
  PubChem: 497620192
